Organism: Geotalea daltonii (strain DSM 22248 / JCM 15807 / FRC-32) (Geobacter daltonii)

Sub-pathway: (R)-pantoate from 3-methyl-2-oxobutanoate
Step 1 of 2: 3-methyl-2-oxobutanoate hydroxymethyltransferase, gene panB (Geob_2877), UniProt B9M2A3, EC 2.1.2.11
  (6R)-5,10-methylene-5,6,7,8-tetrahydrofolate + 3-methyl-2-oxobutanoate + H2O = 2-dehydropantoate + (6S)-5,6,7,8-tetrahydrofolate [RHEA:11824]
  Cofactors: Mg(2+)
  Location: Cytoplasm
  Evidence for the pathway: by sequence model

Sub-pathway: (R)-pantothenate from (R)-pantoate and beta-alanine
Step 1 of 1: Pantothenate synthetase, gene panC (Geob_2876), UniProt B9M2A2, EC 6.3.2.1
  (R)-pantoate + beta-alanine + ATP = (R)-pantothenate + AMP + diphosphate + H(+) [RHEA:10912]
  Location: Cytoplasm
  Function: Catalyzes the condensation of pantoate with beta-alanine in an ATP-dependent reaction via a pantoyl-adenylate intermediate.
  Evidence for the pathway: by sequence model

Pathway: (R)-pantothenate biosynthesis (cofactor biosynthesis) in Geotalea daltonii (strain DSM 22248 / JCM 15807 / FRC-32) (Geobacter daltonii).
